ModelSEED biochemistry: compounds

alpha-Ylangene (cpd06641): formula C15H24, charge 0, mass 204.0; SMILES CC1=CC[C@@H]2[C@H]3C(C(C)C)CC[C@]2(C)C13; InChIKey VLXDPFLIRFYIME-KYRRZXGASA-N; KEGG C09749; MetaCyc CPD-8801; reaction: Farnesyldiphosphate <=> PPi + alpha-Ylangene (rxn25030)
Zingiberene (cpd06642): formula C15H24, charge 0, mass 204.0; SMILES CC(C)=CCC[C@H](C)[C@@H]1C=CC(C)=CC1; InChIKey KKOXKGNSUHTUBV-LSDHHAIUSA-N; synonyms (-)-Zingiberene; (-)-alpha-zingiberene; (-)-zingiberene; (5R)-2-methyl-5-[(2S)-6-methylhept-5-en-2-yl]cyclohexa-1,3-diene; (5R)-5-[(1S)-1,5-dimethyl-4-hexenyl]-2-methyl-1,3-cyclohexadiene; 5-(1,5-Dimethyl-4-hexenyl)-2-methyl-1,3-cyclohexadiene; 5-(1,5-dimethyl-4-hexenyl)-2-methyl-1,3-cyclohexadiene; alpha-Zingiberene; KEGG C09750; MetaCyc CPD-8242; ChEBI 10115; reaction: Farnesyldiphosphate => PPi + Zingiberene (rxn16366)
Glabranin (cpd06644): formula C20H20O4, charge 0, mass 324.0; SMILES CC(C)=CCc1c(O)cc(O)c2c1O[C@H](c1ccccc1)CC2=O; InChIKey DAWSYIQAGQMLFS-SFHVURJKSA-N; KEGG C09752
Glepidotin B (cpd06645): formula C20H20O5, charge 0, mass 339.0; SMILES CC(C)=CCc1c(O)cc(O)c2c1O[C@H](c1ccccc1)[C@@H](O)C2=O; InChIKey ATJOIGKHVRPLSM-RBUKOAKNSA-N; KEGG C09753
Glycyphyllin (cpd06646): formula C21H24O9, charge 0, mass 420.0; SMILES C[C@@H]1O[C@@H](Oc2cc(O)cc(O)c2C(=O)CCc2ccc(O)cc2)[C@H](O)[C@H](O)[C@H]1O; InChIKey GLLUYNRFPAMGQR-PPNXFBDMSA-N; synonyms Phloretin 2'-O-rhamnoside; KEGG C09754
7-Hydroxyflavan (cpd06649): formula C15H14O2, charge 0, mass 226.0; SMILES Oc1ccc2c(c1)O[C@H](c1ccccc1)CC2; InChIKey KFUMHIDDQQILEL-AWEZNQCLSA-N; KEGG C09757
Isochamaejasmin (cpd06650): formula C30H22O10, charge 0, mass 542.0; SMILES O=C1c2c(O)cc(O)cc2O[C@H](c2ccc(O)cc2)[C@H]1[C@@H]1C(=O)c2c(O)cc(O)cc2O[C@H]1c1ccc(O)cc1; InChIKey RNQBLQALVMHBKH-SQYWJIFTSA-N; synonyms 3,3''-Binaringenin; KEGG C09758
Isouvaretin (cpd06651): formula C23H22O5, charge 0, mass 377.0; SMILES COc1c(Cc2ccccc2O)c(O)cc(O)c1C(=O)CCc1ccccc1; InChIKey WKYGVDYQMIWYES-UHFFFAOYSA-N; synonyms 1-(4,6-Dihydroxy-3-((2-hydroxyphenyl)methyl)-2-methoxyphenyl)-3-phenyl-1-propanone; KEGG C09759
Kazinol A (cpd06652): formula C25H30O4, charge 0, mass 394.0; SMILES CC(C)=CCc1cc([C@@H]2CCc3ccc(O)cc3O2)c(CC=C(C)C)c(O)c1O; InChIKey QXHVECWDOBLWPW-QFIPXVFZSA-N; KEGG C09760
Kolaflavanone (cpd06653): formula C31H24O12, charge 0, mass 587.0; SMILES COc1ccc([C@H]2Oc3c(c(O)cc(O)c3[C@H]3C(=O)c4c(O)cc(O)cc4O[C@@H]3c3ccc(O)cc3)C(=O)[C@@H]2O)cc1O; InChIKey GJWXCPDVDRIBKP-CNTBMXMRSA-N; KEGG C09761
Manniflavanone (cpd06655): formula C30H22O13, charge 0, mass 590.0; SMILES O=C1c2c(O)cc(O)cc2O[C@H](c2ccc(O)c(O)c2)[C@H]1c1c(O)cc(O)c2c1O[C@H](c1ccc(O)c(O)c1)[C@@H](O)C2=O; InChIKey UKRJEVDCOVVSAB-BENTYHEHSA-N; KEGG C09763
6-Methoxyaromadendrin 3-O-acetate (cpd06656): formula C18H16O8, charge 0, mass 360.0; SMILES COc1c(O)cc2c(c1O)C(=O)[C@H](OC(C)=O)[C@@H](c1ccc(O)cc1)O2; InChIKey SZKFMAOEZUMSRT-AEFFLSMTSA-N; KEGG C09764
Agnuside (cpd06657): formula C22H26O11, charge 0, mass 466.0; SMILES O=C(OCC1=C[C@@H](O)[C@@H]2C=CO[C@@H](O[C@@H]3O[C@H](CO)[C@@H](O)[C@H](O)[C@H]3O)[C@H]12)c1ccc(O)cc1; InChIKey GLACGTLACKLUJX-QNAXTHAFSA-N; KEGG C09765
Allamandin (cpd06658): formula C15H16O7, charge 0, mass 308.0; SMILES C/C=C1/C(=O)O[C@]23C=C[C@@H]4[C@H](C(=O)OC)[C@@H](O)O[C@H](O[C@@H]12)[C@@H]43; InChIKey UEOKCUGZTJHPBW-AAKUPCIZSA-N; KEGG C09766
Amarogentin (cpd06659): formula C29H30O13, charge 0, mass 586.0; SMILES C=C[C@H]1[C@H](O[C@@H]2O[C@H](CO)[C@@H](O)[C@H](O)[C@H]2OC(=O)c2c(O)cc(O)cc2-c2cccc(O)c2)OC=C2C(=O)OCC[C@H]21; InChIKey DBOVHQOUSDWAPQ-WTONXPSSSA-N; KEGG C09767
Antirrhinoside (cpd06660): formula C15H22O10, charge 0, mass 362.0; SMILES C[C@]12O[C@H]1[C@@H](O)[C@]1(O)C=CO[C@@H](O[C@@H]3O[C@H](CO)[C@@H](O)[C@H](O)[C@H]3O)[C@@H]12; InChIKey UBAIOTDKPLIEDD-RNCITLLOSA-N; KEGG C09768; MetaCyc CPD-22369
Asperuloside (cpd06661): formula C18H22O11, charge 0, mass 414.0; SMILES CC(=O)OCC1=C[C@@H]2OC(=O)C3=CO[C@@H](O[C@@H]4O[C@H](CO)[C@@H](O)[C@H](O)[C@H]4O)[C@H]1[C@@H]32; InChIKey IBIPGYWNOBGEMH-DILZHRMZSA-N; KEGG C09769; reaction: Geniposidic acid <=> Asperuloside (rxn04129)
6-Methoxytaxifolin (cpd06662): formula C16H14O8, charge 0, mass 334.0; SMILES COc1c(O)cc2c(c1O)C(=O)[C@H](O)[C@@H](c1ccc(O)c(O)c1)O2; InChIKey FDRYLJGFQYHFHZ-LSDHHAIUSA-N; KEGG C09770
Aucubin (cpd06663): formula C15H22O9, charge 0, mass 346.0; SMILES OCC1=C[C@@H](O)[C@@H]2C=CO[C@@H](O[C@@H]3O[C@H](CO)[C@@H](O)[C@H](O)[C@H]3O)[C@H]12; InChIKey RJWJHRPNHPHBRN-FKVJWERZSA-N; KEGG C09771
Boschnialactone (cpd06664): formula C9H14O2, charge 0, mass 154.0; SMILES C[C@@H]1CC[C@@H]2CC(=O)OC[C@@H]21; InChIKey VGWJUWSHYRJZKH-BWZBUEFSSA-N; KEGG C09772
Catalpol (cpd06665): formula C15H22O10, charge 0, mass 362.0; SMILES OC[C@@H]1O[C@H](O[C@H]2OC=C[C@@H]3[C@@H](O)[C@H]4O[C@@]4(CO)[C@H]23)[C@@H](O)[C@H](O)[C@H]1O; InChIKey LHDWRKICQLTVDL-ROGNWKECSA-N; KEGG C09773
2'-O-Methylodoratol (cpd06666): formula C18H20O5, charge 0, mass 316.0; SMILES COc1ccc(CC(=O)C(O)c2ccc(OC)cc2OC)cc1; InChIKey VDVIVIGWBULWJP-UHFFFAOYSA-N; synonyms Methylodoratol; KEGG C09774
Catalposide (cpd06667): formula C22H26O12, charge 0, mass 482.0; SMILES O=C(O[C@H]1[C@@H]2C=COC(O[C@@H]3O[C@H](CO)[C@@H](O)[C@H](O)[C@H]3O)[C@@H]2[C@@]2(CO)O[C@@H]12)c1ccc(O)cc1; InChIKey UXSACQOOWZMGSE-HWUWICDZSA-N; KEGG C09775
Didrovaltrate (cpd06668): formula C22H32O8, charge 0, mass 424.0; SMILES CC(=O)O[C@H]1C[C@@H]2C(COC(=O)CC(C)C)=CO[C@@H](OC(=O)CC(C)C)[C@@H]2[C@@]12CO2; InChIKey PHHROXLDZHUIGO-PNBTUHDLSA-N; synonyms Didrovaltratum; KEGG C09776
Dolichodial (cpd06669): formula C10H14O2, charge 0, mass 166.0; SMILES C=C(C=O)[C@H]1CC[C@H](C)[C@H]1C=O; InChIKey BORBLDJNKYHVJP-FXBDTBDDSA-N; synonyms Iridial; KEGG C09777
Fulvoplumierin (cpd06670): formula C14H12O4, charge 0, mass 244.0; SMILES C/C=C/C=C1\C=Cc2c(C(=O)OC)coc(=O)c21; InChIKey RFUJEBHESHKXKW-PRKJJMSOSA-N; KEGG C09778
Gardenoside (cpd06671): formula C17H24O11, charge 0, mass 404.0; SMILES COC(=O)C1=CO[C@H](O[C@@H]2O[C@H](CO)[C@@H](O)[C@H](O)[C@H]2O)[C@@H]2[C@H]1C=C[C@]2(O)CO; InChIKey XJMPAUZQVRGFRE-HPWCAOHFSA-N; KEGG C09779
Genipin (cpd06672): formula C11H14O5, charge 0, mass 226.0; SMILES COC(=O)C1=CO[C@@H](O)[C@@H]2C(CO)=CC[C@H]12; InChIKey AZKVWQKMDGGDSV-BCMRRPTOSA-N; KEGG C09780
Geniposide (cpd06673): formula C17H24O10, charge 0, mass 388.0; SMILES COC(=O)C1=CO[C@@H](O[C@@H]2O[C@H](CO)[C@@H](O)[C@H](O)[C@H]2O)[C@@H]2C(CO)=CC[C@H]12; InChIKey IBFYXTRXDNAPMM-BVTMAQQCSA-N; KEGG C09781
Gentiopicrin (cpd06674): formula C16H20O9, charge 0, mass 356.0; SMILES C=C[C@@H]1C2=CCOC(=O)C2=CO[C@H]1O[C@@H]1O[C@H](CO)[C@@H](O)[C@H](O)[C@H]1O; InChIKey DUAGQYUORDTXOR-GPQRQXLASA-N; synonyms Gentiopicroside; KEGG C09782; reaction: Gentiopicrin => Secologanin (rxn12143)
Harpagoside (cpd06675): formula C24H30O11, charge 0, mass 494.0; SMILES C[C@]1(OC(=O)/C=C/c2ccccc2)C[C@@H](O)[C@]2(O)C=CO[C@@H](O[C@@H]3O[C@H](CO)[C@@H](O)[C@H](O)[C@H]3O)[C@@H]21; InChIKey KVRQGMOSZKPBNS-FMHLWDFHSA-N; KEGG C09783
Ipolamiide (cpd06676): formula C17H26O11, charge 0, mass 406.0; SMILES COC(=O)C1=CO[C@@H](O[C@@H]2O[C@H](CO)[C@@H](O)[C@H](O)[C@H]2O)[C@@H]2[C@@](C)(O)CC[C@]12O; InChIKey RWMXKBUPLSNIJL-BHBNKKJBSA-N; KEGG C09784
(+)-Iridodial (cpd06677): formula C10H16O2, charge 0, mass 168.0; SMILES C[C@@H](C=O)[C@H]1CC[C@H](C)[C@H]1C=O; InChIKey HMCYXRFNNOPPPR-AXTSPUMRSA-N; KEGG C09785
Iridomyrmecin (cpd06678): formula C10H16O2, charge 0, mass 168.0; SMILES C[C@@H]1C(=O)OC[C@H]2[C@@H]1CC[C@@H]2C; InChIKey LYEFRAMOOLOUKA-RBXMUDONSA-N; KEGG C09786
Isoplumericin (cpd06679): formula C15H14O6, charge 0, mass 290.0; SMILES C/C=C1\C(=O)O[C@]23C=C[C@@H]4C(C(=O)OC)=CO[C@H](O[C@@H]12)[C@@H]43; InChIKey VFXXNAVZODKBIW-SIEBBUFOSA-N; KEGG C09787
Monotropein (cpd06680): formula C16H21O11, charge -1, mass 389.0; SMILES O=C([O-])C1=CO[C@@H](O[C@@H]2O[C@H](CO)[C@@H](O)[C@H](O)[C@H]2O)[C@H]2[C@@H]1C=C[C@]2(O)CO; InChIKey HPWWQPXTUDMRBI-NJPMDSMTSA-M; KEGG C09788
(+)-Neomatatabiol (cpd06682): formula C10H18O2, charge 0, mass 170.0; SMILES C[C@@H]1CO[C@H](O)[C@H]2[C@@H]1CC[C@@H]2C; InChIKey DUQRVHURUWMFMN-CHHOWFRJSA-N; KEGG C09790
Nepetalactone cis-trans-form (cpd06683): formula C10H14O2, charge 0, mass 166.0; SMILES CC1=COC(=O)[C@H]2[C@@H]1CC[C@@H]2C; InChIKey ZDKZHVNKFOXMND-NBEYISGCSA-N; synonyms (+)-(4aS,7S,7aR)-nepetalactone; (+)-cis,trans-nepetalactone; (4aS)-5,6,7,7aalpha-tetrahydro-4,7alpha-dimethylcyclopenta[c]pyran-1(4aH)-one; (4aS,7S,7aR)-4,7-dimethyl-5,6,7,7a-tetrahydrocyclopenta[c]pyran-1(4aH)-one; (4aS,7S,7aR)-nepetalactone; 4aalpha,7alpha,7aalpha-nepetalactone; cis,trans-nepetalactone; cis-trans-nepetalactone; KEGG C09791; MetaCyc CPD-15029; ChEBI 7518; reaction: NAD + (+)-cis,trans-nepetalactol <=> NADH + H+ + Nepetalactone cis-trans-form (rxn55053)
Nepetalactone trans-cis-form (cpd06684): formula C10H14O2, charge 0, mass 166.0; SMILES CC1=COC(=O)[C@@H]2[C@@H]1CC[C@@H]2C; InChIKey ZDKZHVNKFOXMND-ZQARSLAVSA-N; synonyms (+)-trans,cis-nepetalactone; KEGG C09792; MetaCyc CPD-22364
Narirutin (cpd06685): formula C27H32O14, charge 0, mass 580.0; SMILES C[C@@H]1O[C@@H](OC[C@H]2O[C@@H](Oc3cc(O)c4c(c3)O[C@H](c3ccc(O)cc3)CC4=O)[C@H](O)[C@@H](O)[C@@H]2O)[C@H](O)[C@H](O)[C@H]1O; InChIKey HXTFHSYLYXVTHC-AJHDJQPGSA-N; synonyms Naringenin 7-O-rutinoside; naringenin-7-O-rutinoside; KEGG C09793; MetaCyc CPD-7059; reaction: UDP-L-rhamnose + Prunin <=> UDP + H+ + Narirutin (rxn24413)
Oleuropein (cpd06686): formula C25H32O13, charge 0, mass 540.0; SMILES C/C=C1\[C@@H](O[C@@H]2O[C@H](CO)[C@@H](O)[C@H](O)[C@H]2O)OC=C(C(=O)OC)[C@H]1CC(=O)OCCc1ccc(O)c(O)c1; InChIKey RFWGABANNQMHMZ-AGKURNLASA-N; KEGG C09794
Paederoside (cpd06687): formula C18H22O11S, charge 0, mass 446.0; SMILES CSC(=O)OCC1=C[C@@H]2OC(=O)C3=CO[C@@H](O[C@@H]4O[C@H](CO)[C@@H](O)[C@H](O)[C@H]4O)[C@H]1[C@@H]32; InChIKey OJISWUQNQQWEND-FCVLBCLDSA-N; synonyms carbonothioic acid, O-[[(2aS,4aS,5S,7bS)-5-(beta-D-glucopyranosyloxy)-2a,4a,5,7b-tetrahydro-1-oxo-1H-2,6-dioxacyclopent[cd]inden-4-yl]methyl] S-methyl ester; KEGG C09795; MetaCyc CPDQT-84
Plumericin (cpd06688): formula C15H14O6, charge 0, mass 290.0; SMILES C/C=C1/C(=O)O[C@]23C=C[C@@H]4C(C(=O)OC)=CO[C@H](O[C@@H]12)[C@@H]43; InChIKey VFXXNAVZODKBIW-JKXVGBJFSA-N; KEGG C09796
Plumieride (cpd06689): formula C21H26O12, charge 0, mass 470.0; SMILES COC(=O)C1=CO[C@@H](O[C@@H]2O[C@H](CO)[C@@H](O)[C@H](O)[C@H]2O)[C@H]2[C@@H]1C=C[C@@]21C=C([C@H](C)O)C(=O)O1; InChIKey AOPMSFXOYJXDNJ-IRFSQMTFSA-N; KEGG C09797
Scandoside methyl ester (cpd06690): formula C17H24O11, charge 0, mass 404.0; SMILES COC(=O)C1=CO[C@@H](O[C@@H]2O[C@H](CO)[C@@H](O)[C@H](O)[C@H]2O)[C@@H]2C(CO)=C[C@@H](O)[C@H]12; InChIKey WSGPLSDARZNMCW-LPGRTNKPSA-N; KEGG C09798
Specionin (cpd06691): formula C20H26O8, charge 0, mass 410.0; SMILES CCO[C@@H]1C[C@H]2[C@H](OC(=O)c3ccc(O)cc3)[C@@H]3O[C@]3(CO)[C@H]2[C@@H](OCC)O1; InChIKey MQCIJEYGQHWJFX-VZNPGGIZSA-N; KEGG C09799
Swertiamarin (cpd06692): formula C16H22O10, charge 0, mass 374.0; SMILES C=C[C@H]1C(O[C@@H]2O[C@H](CO)[C@@H](O)[C@H](O)[C@H]2O)OC=C2C(=O)OCC[C@]21O; InChIKey HEYZWPRKKUGDCR-KKWLQRDKSA-N; synonyms iridiod monoterpenoid; KEGG C09800; MetaCyc CPD-13045
Valtrate (cpd06693): formula C22H30O8, charge 0, mass 422.0; SMILES CC(=O)OCC1=CO[C@@H](OC(=O)CC(C)C)[C@H]2C1=C[C@H](OC(=O)CC(C)C)[C@]21CO1; InChIKey BDIAUFOIMFAIPU-KVJIRVJXSA-N; synonyms Valtratum; KEGG C09801
Verbenalin (cpd06694): formula C17H24O10, charge 0, mass 388.0; SMILES COC(=O)C1=CO[C@@H](O[C@@H]2O[C@H](CO)[C@@H](O)[C@H](O)[C@H]2O)[C@H]2[C@@H]1C(=O)C[C@@H]2C; InChIKey HLXRWTJXGMHOFN-XJSNKYLASA-N; synonyms Cornin (glycoside); KEGG C09802
Neoastilbin (cpd06695): formula C21H22O11, charge 0, mass 450.0; SMILES C[C@@H]1O[C@@H](O[C@@H]2C(=O)c3c(O)cc(O)cc3O[C@H]2c2ccc(O)c(O)c2)[C@H](O)[C@H](O)[C@H]1O; InChIKey ZROGCCBNZBKLEL-MFSALPCASA-N; synonyms (2S,3S)-Taxifolin 3-rhamnoside; KEGG C09803
Neoeriocitrin (cpd06697): formula C27H32O15, charge 0, mass 596.0; SMILES C[C@@H]1O[C@@H](O[C@H]2[C@H](Oc3cc(O)c4c(c3)O[C@H](c3ccc(O)c(O)c3)CC4=O)O[C@H](CO)[C@@H](O)[C@@H]2O)[C@H](O)[C@H](O)[C@H]1O; InChIKey OBKKEZLIABHSGY-DOYQYKRZSA-N; synonyms Eriodictyol 7-O-neohesperidoside; KEGG C09805